Nucleotide Salvage Pathway in Escherichia coli O83:H1 str. NRG 857C
Subsystem of iNRG857_1313, a genome-scale metabolic model of Escherichia coli O83:H1 str. NRG 857C. It holds 140 reactions and 77 genes.

- 2',3'-Cyclic UMP + H2O -> 3 UMP + H+ in the periplasm. 2',3'-cyclic-nucleotide phosphodiesterase (UMP) (periplasm) (EC 3.1.4.16), encoded by cpdB [NRG857_21450].
- 3 UMP + H2O -> Phosphate + Uridine in the periplasm. 3'-nucleotidase (UMP) (periplasm) (EC 3.1.3.6), encoded by cpdB [NRG857_21450].
- 2',3'-Cyclic CMP + H2O -> 3 CMP + H+ in the periplasm. 2',3'-cyclic-nucleotide phosphodiesterase (CMP) (periplasm) (EC 3.1.4.16), encoded by cpdB [NRG857_21450].
- 3 CMP + H2O -> Cytidine + Phosphate in the periplasm. 3'-nucleotidase (CMP) (periplasm) (EC 3.1.3.6), encoded by cpdB [NRG857_21450].
- 2',3'-Cyclic AMP + H2O -> 3 AMP + H+ in the periplasm. 2',3'-cyclic-nucleotide phosphodiesterase (AMP) (periplasm) (EC 3.1.4.16), encoded by cpdB [NRG857_21450].
- 3 AMP + H2O -> Adenosine + Phosphate in the periplasm. 3'-nucleotidase (AMP) (periplasm) (EC 3.1.3.6), encoded by cpdB [NRG857_21450].
- 2',3'-Cyclic GMP + H2O -> Guanosine 3 phosphate + H+ in the periplasm. 2',3'-cyclic-nucleotide phosphodiesterase (GMP) (periplasm) (EC 3.1.4.16), encoded by cpdB [NRG857_21450].
- Guanosine 3 phosphate + H2O -> Guanosine + Phosphate in the periplasm. 3'-nucleotidase (GMP) (periplasm) (EC 3.1.3.6), encoded by cpdB [NRG857_21450].
- AMP + ATP <-> 2 ADP in the cytosol. Adenylate kinase (EC 2.7.4.3), encoded by adk [NRG857_02245].
- AMP + GTP <-> ADP + GDP in the cytosol. Adentylate kinase (GTP) (EC 2.7.4.10, 2.7.4.4), encoded by adk [NRG857_02245].
- ATP -> CAMP + Diphosphate in the cytosol. Adenylate cyclase (EC 4.6.1.1), encoded by cyaA [NRG857_18890].
- CAMP + H2O -> AMP + H+ in the cytosol. 3',5'-cyclic-nucleotide phosphodiesterase (EC 3.1.4.53, 3.1.4.17), encoded by NRG857_07355.
- ADPribose + H2O -> AMP + 2 H+ + Alpha-D-Ribose 5-phosphate in the cytosol. ADPribose diphosphatase (EC 3.6.1.13), encoded by nudE [NRG857_16815] or nudF [NRG857_15105].
- ATP + H2O + H+ -> ITP + Ammonium in the cytosol. ATP amine hydrolysis (spontaneous) (EC 3.5.4.17, 3.5.4.18), spontaneous (no gene).
- AMP + ITP <-> ADP + IDP in the cytosol. Adentylate kinase (ITP), encoded by adk [NRG857_02245].
- H2O + ITP -> H+ + IDP + Phosphate in the cytosol. Nucleoside-triphosphatase (ITP) (EC 3.6.1.5), encoded by NRG857_21165 or NRG857_22230.
- H2O + ITP -> H+ + IMP + Diphosphate in the cytosol. Nucleoside triphosphate pyrophosphorylase (itp) (EC 3.6.1.8, 3.6.1.-, 3.6.1.9), encoded by NRG857_14510.
- H2O + IMP -> Inosine + Phosphate in the cytosol. 5'-nucleotidase (IMP) (EC 3.1.3.5, 3.1.3.99), encoded by surE [NRG857_13450].
- H2O + Inosine -> Hypoxanthine + D-Ribose in the cytosol. Inosine hydrolase (EC 3.2.2.8, 3.2.2.2, 3.2.2.1), encoded by NRG857_00145.
- H2O + Hypoxanthine + NAD+ -> H+ + NADH + Xanthine in the cytosol. Hypoxanthine dehydrogenase (EC 1.17.1.4), encoded by NRG857_14065 and NRG857_14070 and NRG857_14075.
- Phosphate + Xanthosine <-> Alpha-D-Ribose 1-phosphate + Xanthine in the cytosol. Purine-nucleoside phosphorylase (Xanthosine) (EC 2.4.2.1, 2.4.2.-), encoded by NRG857_12065.
- Phosphate + Uridine <-> Alpha-D-Ribose 1-phosphate + Uracil in the cytosol. Pyrimidine-nucleoside phosphorylase (uracil) (EC 2.4.2.3, 2.4.2.2), encoded by NRG857_19105.
- Adenosine + Phosphate <-> Adenine + Alpha-D-Ribose 1-phosphate in the cytosol. Purine-nucleoside phosphorylase (Adenosine) (EC 2.4.2.1), encoded by deoD [NRG857_22170].
- Adenine + H2O + H+ -> Hypoxanthine + Ammonium in the cytosol. Adenine deaminase (EC 3.5.4.2), encoded by NRG857_18270.
- Hypoxanthine + 5-Phospho-alpha-D-ribose 1-diphosphate -> IMP + Diphosphate in the cytosol. Hypoxanthine phosphoribosyltransferase (Hypoxanthine) (EC 2.4.2.8), encoded by NRG857_01295 or NRG857_00650.
- Inosine + Phosphate <-> Hypoxanthine + Alpha-D-Ribose 1-phosphate in the cytosol. Purine-nucleoside phosphorylase (Inosine) (EC 2.4.2.15, 2.4.2.1), encoded by NRG857_12065 or deoD [NRG857_22170].
- Deoxyinosine + Phosphate <-> 2-Deoxy-D-ribose 1-phosphate + Hypoxanthine in the cytosol. Purine-nucleoside phosphorylase (Deoxyinosine) (EC 2.4.2.1, 2.4.2.4), encoded by NRG857_12065 or deoD [NRG857_22170].
- Deoxyuridine + Phosphate <-> 2-Deoxy-D-ribose 1-phosphate + Uracil in the cytosol. Deoxyuridine phosphorylase (EC 2.4.2.3, 2.4.2.1, 2.4.2.4, 2.4.2.2), encoded by deoA [NRG857_22160] or deoD [NRG857_22170].
- Deoxyadenosine + Phosphate <-> 2-Deoxy-D-ribose 1-phosphate + Adenine in the cytosol. Purine-nucleoside phosphorylase (Deoxyadenosine) (EC 2.4.2.1), encoded by deoD [NRG857_22170].
- Deoxyguanosine + Phosphate <-> 2-Deoxy-D-ribose 1-phosphate + Guanine in the cytosol. Purine-nucleoside phosphorylase (Deoxyguanosine) (EC 2.4.2.1, 2.4.2.4), encoded by NRG857_12065 or deoD [NRG857_22170].
- Phosphate + Thymidine <-> 2-Deoxy-D-ribose 1-phosphate + Thymine in the cytosol. Thymidine phosphorylase (EC 2.4.2.4, 2.4.2.2), encoded by deoA [NRG857_22160].
- Guanine + H2O + H+ -> Ammonium + Xanthine in the cytosol. Guanine deaminase (EC 3.5.4.3), encoded by NRG857_14150.
- H2O + NAD+ + Xanthine -> H+ + NADH + Urate in the cytosol. Xanthine dehydrogenase (EC 1.17.1.4), encoded by NRG857_14065 and NRG857_14070 and NRG857_14075.
- 5-Phospho-alpha-D-ribose 1-diphosphate + Xanthine -> Diphosphate + Xanthosine 5'-phosphate in the cytosol. Xanthine phosphoribosyltransferase (EC 2.4.2.8, 2.4.2.22), encoded by NRG857_01295.
- H2O + Xanthosine 5'-phosphate -> Phosphate + Xanthosine in the cytosol. 5'-nucleotidase (XMP) (EC 3.1.3.5), encoded by surE [NRG857_13450].
- H2O + Xanthosine -> D-Ribose + Xanthine in the cytosol. Xanthosine hydrolase (EC 3.2.2.1), encoded by NRG857_00145.
- Guanine + 5-Phospho-alpha-D-ribose 1-diphosphate -> GMP + Diphosphate in the cytosol. Guanine phosphoribosyltransferase (EC 2.4.2.8, 2.4.2.7, 2.4.2.22), encoded by NRG857_01295 or NRG857_00650.
- ATP + GMP <-> ADP + GDP in the cytosol. Guanylate kinase (GMP:ATP) (EC 2.7.4.8), encoded by gmk [NRG857_18135].
- GMP + H2O -> Guanosine + Phosphate in the cytosol. 5'-nucleotidase (GMP) (EC 3.1.3.5), encoded by surE [NRG857_13450].
- ATP + Guanosine -> ADP + GMP + H+ in the cytosol. Guanosine kinase (EC 2.7.1.73), encoded by NRG857_02260.
- Guanosine + Phosphate <-> Guanine + Alpha-D-Ribose 1-phosphate in the cytosol. Purine-nucleoside phosphorylase (Guanosine) (EC 2.4.2.15, 2.4.2.1), encoded by NRG857_12065 or deoD [NRG857_22170].
- Adenine + 5-Phospho-alpha-D-ribose 1-diphosphate -> AMP + Diphosphate in the cytosol. Adenine phosphoribosyltransferase (EC 2.4.2.8, 2.4.2.7), encoded by NRG857_02220.
- 5,6-dihydrouracil + NAD+ <-> H+ + NADH + Uracil in the cytosol. Dihydrouracil dehydrogenase (NAD) (EC 1.3.1.1), encoded by NRG857_10905 and NRG857_10900.
- H+ + NADH + O2 + Uracil -> NAD+ + Ureidoacrylate peracid in the cytosol. Pyrimidine oxygenase, encoded by NRG857_04905 and NRG857_04880.
- H2O + Ureidoacrylate peracid -> Carbamate + H+ + Peroxyaminoacrylate in the cytosol. Peroxyureidoacrylate hydrolase (EC 3.5.1.110), encoded by NRG857_04900.
- Carbamate + 2 H+ -> CO2 + Ammonium in the cytosol. Carbamate deaminase (EC 4.2.1.104, 3.5.1.110), spontaneous (no gene).
- NADH + Peroxyaminoacrylate -> 3-Aminoacrylate + H2O + NAD+ in the cytosol. Peroxyaminoacrylate reductase, encoded by NRG857_04895.
- 3-Aminoacrylate + H2O + H+ -> Malonate semialdehyde + Ammonium in the cytosol. 3-aminoacrylate hydrolase (EC 3.5.1.-), encoded by NRG857_04890.
- H+ + Malonate semialdehyde + NADPH -> 3-Hydroxypropanoate + NADP+ in the cytosol. Malonic semialdehyde reductase (EC 1.1.1.298, 1.1.1.-), encoded by NRG857_04885 or NRG857_07625.
- 5-Phospho-alpha-D-ribose 1-diphosphate + Uracil -> Diphosphate + UMP in the cytosol. Uracil phosphoribosyltransferase (EC 2.4.2.9), encoded by upp [NRG857_12410].
- H2O + UMP -> Phosphate + Uridine in the cytosol. 5'-nucleotidase (UMP) (EC 3.1.3.5), encoded by surE [NRG857_13450] or NRG857_22110.
- GTP + Uridine -> GDP + H+ + UMP in the cytosol. Uridine kinase (GTP:Uridine) (EC 2.7.1.48), encoded by NRG857_10505.
- ATP + UMP <-> ADP + UDP in the cytosol. UMP kinase (EC 2.7.4.4, 2.7.4.22, 2.7.4.14), encoded by cmk [NRG857_04145] or pyrH [NRG857_00875].
- ATP + Inosine -> ADP + H+ + IMP in the cytosol. Insosine kinase (EC 2.7.1.73), encoded by NRG857_02260.
- AMP + H2O -> Adenine + Alpha-D-Ribose 5-phosphate in the cytosol. AMP nucleosidase (EC 3.2.2.4), encoded by NRG857_09950.
- CMP + H2O -> Cytosine + Alpha-D-Ribose 5-phosphate in the cytosol. CMP nucleosidase (EC 3.2.2.10), no gene assigned.
- Cytosine + H2O + H+ -> Ammonium + Uracil in the cytosol. Cytosine deaminase (EC 3.5.4.1), encoded by NRG857_01650.
- 2 ATP + H+ -> P1,P4-Bis(5'-adenosyl) tetraphosphate + Diphosphate in the cytosol. Ap4A synthetase (EC 2.7.7), encoded by lysS [NRG857_14185].
- P1,P4-Bis(5'-adenosyl) tetraphosphate + H2O -> 2 ADP + 2 H+ in the cytosol. Ap4A hydrolase (EC 3.6.1.41), encoded by apaH [NRG857_00265].
- P1,P5-Bis(5'-adenosyl) pentaphosphate + H2O -> ADP + ATP + 2 H+ in the cytosol. Ap5A hydrolase (EC 3.6.1.61), encoded by apaH [NRG857_00265].
- ATP + CMP <-> ADP + CDP in the cytosol. Cytidylate kinase (CMP) (EC 2.7.4.25, 2.7.4.14), encoded by cmk [NRG857_04145].
- ATP + CDP <-> ADP + CTP in the cytosol. Nucleoside-diphosphate kinase (ATP:CDP) (EC 2.7.4.6), encoded by ndk [NRG857_12530] or adk [NRG857_02245].
- CTP + H2O -> CDP + H+ + Phosphate in the cytosol. Nucleoside-triphosphatase (CTP) (EC 3.6.1.5, 3.6.1.15), encoded by NRG857_21165.
- CDP + Reduced thioredoxin -> DCDP + H2O + Oxidized thioredoxin in the cytosol. Ribonucleoside-diphosphate reductase (CDP) (EC 1.17.4.1), encoded by ((NRG857_11330 and nrdB [NRG857_11335]) and trxA [NRG857_18775]) or ((NRG857_11330 and nrdB [NRG857_11335]) and NRG857_12825).
- ATP + DCMP <-> ADP + DCDP in the cytosol. Cytidylate kinase (dCMP) (EC 2.7.4.13, 2.7.4.14, 2.7.4.25), encoded by cmk [NRG857_04145].
- ATP + DCDP <-> ADP + DCTP in the cytosol. Nucleoside-diphosphate kinase (ATP:dCDP) (EC 2.7.4.6), encoded by adk [NRG857_02245] or ndk [NRG857_12530].
- DCTP + H2O + H+ -> DUTP + Ammonium in the cytosol. DCTP deaminase (EC 3.5.4.13), encoded by dcd [NRG857_10500].
- DUTP + H2O -> DUMP + H+ + Diphosphate in the cytosol. DUTP diphosphatase (EC 3.6.1.-, 3.6.1.23, 3.6.1.9), encoded by dut [NRG857_18095] or NRG857_11415.
- DUMP + H2O -> Deoxyuridine + Phosphate in the cytosol. 5'-nucleotidase (dUMP) (EC 3.1.3.5, 3.1.3.89), encoded by NRG857_11600 or surE [NRG857_13450] or NRG857_22110.
- ATP + Deoxyuridine -> ADP + DUMP + H+ in the cytosol. Deoxyuridine kinase (ATP:Deoxyuridine) (EC 2.7.1.145, 2.7.1.21), encoded by NRG857_06360.
- DUMP + 5,10-Methylenetetrahydrofolate -> 7,8-Dihydrofolate + DTMP in the cytosol. Thymidylate synthase (EC 2.1.1.45), encoded by thyA [NRG857_13965].
- ATP + DTMP <-> ADP + DTDP in the cytosol. DTMP kinase (EC 2.7.4.13, 2.7.4.12, 2.7.4.9), encoded by tmk [NRG857_05295].
- ATP + DTDP <-> ADP + DTTP in the cytosol. Nucleoside-diphosphate kinase (ATP:dTDP) (EC 2.7.4.6), encoded by adk [NRG857_02245] or ndk [NRG857_12530].
- DTTP + H2O -> DTMP + H+ + Diphosphate in the cytosol. Nucleoside triphosphate pyrophosphorylase (dttp) (EC 3.6.1.19, 3.6.1.9), encoded by mazG [NRG857_13615] or NRG857_11415.
- DTMP + H2O -> Phosphate + Thymidine in the cytosol. 5'-nucleotidase (dTMP) (EC 3.1.3.35, 3.1.3.89, 3.1.3.5), encoded by NRG857_11600 or surE [NRG857_13450] or NRG857_22110.
- ATP + Thymidine -> ADP + DTMP + H+ in the cytosol. Thymidine kinase (ATP:thymidine) (EC 2.7.1.145, 2.7.1.21), encoded by NRG857_06360.
- ATP + DUMP <-> ADP + DUDP in the cytosol. Uridylate kinase (dUMP) (EC 2.7.4.13, 2.7.4.4, 2.7.4.9), encoded by pyrH [NRG857_00875].
- ATP + DUDP <-> ADP + DUTP in the cytosol. Nucleoside-diphosphate kinase (ATP:dUDP) (EC 2.7.4.6), encoded by ndk [NRG857_12530] or adk [NRG857_02245].
- DCTP + H2O -> DCMP + H+ + Diphosphate in the cytosol. Nucleoside triphosphate pyrophosphorylase (dctp) (EC 3.6.1.9, 3.6.1.12, 3.6.1.65), encoded by mazG [NRG857_13615] or NRG857_11415 or NRG857_08815.
- DCMP + H2O -> Deoxycytidine + Phosphate in the cytosol. 5'-nucleotidase (dCMP) (EC 3.1.3.5, 3.1.3.89), encoded by surE [NRG857_13450] or NRG857_11600.
- Deoxycytidine + H2O + H+ -> Deoxyuridine + Ammonium in the cytosol. Deoxycytidine deaminase (EC 3.5.4.5), encoded by NRG857_10870.
- CDP + Glutaredoxin (reduced) -> DCDP + Glutaredoxin (oxidized) + H2O in the cytosol. Ribonucleoside-diphosphate reductase (CDP) (glutaredoxin), encoded by (grxA [NRG857_03825] and (NRG857_13105 and nrdF [NRG857_13110])) or (NRG857_17960 and (NRG857_13105 and nrdF [NRG857_13110])) or (NRG857_08290 and (NRG857_13105 and nrdF [NRG857_13110])) or (NRG857_05130 and (NRG857_13105 and nrdF [NRG857_13110])).
- CTP + H2O -> CMP + H+ + Diphosphate in the cytosol. Nucleoside triphosphate pyrophosphorylase (ctp) (EC 3.6.1.8, 3.6.1.9, 3.6.1.65), encoded by NRG857_08815 or mazG [NRG857_13615].
- CTP + 2 Flavodoxin reduced + 2 H+ -> DCTP + 2 Flavodoxin semi oxidized + H2O in the cytosol. Ribonucleoside-triphosphate reductase (CTP) (flavodoxin), encoded by (NRG857_03090 and NRG857_19590 and NRG857_21555 and nrdG [NRG857_21550]) or (NRG857_14210 and NRG857_19590 and NRG857_21555 and nrdG [NRG857_21550]) or (NRG857_03090 and NRG857_21555) or (NRG857_14210 and NRG857_21555).
- GTP + H2O + H+ -> Ammonium + XTP in the cytosol. GTP amine hydrolysis (spontaneous), spontaneous (no gene).
- H2O + XTP -> H+ + Phosphate + XDP in the cytosol. Nucleoside-triphosphatase (XTP) (EC 3.6.1), encoded by NRG857_22230.
- H2O + XTP -> H+ + Diphosphate + Xanthosine 5'-phosphate in the cytosol. Nucleoside triphosphate pyrophosphorylase (xtp) (EC 3.6.1.66, 3.6.1.-), encoded by NRG857_14510.
- P1,P4-Bis(5'-guanosyl) tetraphosphate + H2O -> 2 GDP + 2 H+ in the cytosol. Gp4G hydrolase, encoded by apaH [NRG857_00265].
- GTP -> 3',5'-Cyclic GMP + Diphosphate in the cytosol. Guanylate cyclase (EC 4.6.1.2, 4.6.1.1), no gene assigned.
- 3',5'-Cyclic GMP + H2O -> GMP + H+ in the cytosol. 3',5'-cyclic-nucleotide phosphodiesterase (EC 3.1.4.35, 3.1.4.17), encoded by NRG857_07355.
- ATP + GDP <-> ADP + GTP in the cytosol. Nucleoside-diphosphate kinase (ATP:GDP) (EC 2.7.4.6), encoded by adk [NRG857_02245] or ndk [NRG857_12530].
- ATP + UDP <-> ADP + UTP in the cytosol. Nucleoside-diphosphate kinase (ATP:UDP) (EC 2.7.4.6), encoded by adk [NRG857_02245] or ndk [NRG857_12530].
- H2O + UTP -> H+ + Diphosphate + UMP in the cytosol. Nucleoside triphosphate pyrophosphorylase (utp) (EC 3.6.1.8, 3.6.1.9), encoded by mazG [NRG857_13615].
- 2 Flavodoxin reduced + 2 H+ + UTP -> DUTP + 2 Flavodoxin semi oxidized + H2O in the cytosol. Ribonucleoside-triphosphate reductase (UTP) (flavodoxin), encoded by (NRG857_03090 and NRG857_19590 and NRG857_21555 and nrdG [NRG857_21550]) or (NRG857_14210 and NRG857_19590 and NRG857_21555 and nrdG [NRG857_21550]) or (NRG857_03090 and NRG857_21555) or (NRG857_14210 and NRG857_21555).
- H2O + Xanthosine 5'-phosphate -> Phosphate + Xanthosine in the periplasm. 5'-nucleotidase (XMP) (EC 3.1.3.5), encoded by ushA [NRG857_02275] or aphA [NRG857_20300].
- H2O + IMP -> Inosine + Phosphate in the periplasm. 5'-nucleotidase (IMP) (EC 3.1.3.5, 3.1.3.99), encoded by ushA [NRG857_02275] or aphA [NRG857_20300].
- ATP + H+ + Nicotinate D-ribonucleotide <-> Deamino-NAD+ + Diphosphate in the cytosol. Nicotinate-nucleotide adenylyltransferase (EC 2.7.7.18, 2.7.7.1), encoded by nadD [NRG857_02910].
- DIMP C10H12N4O7P + H2O -> Deoxyinosine + Phosphate in the periplasm. 5'-nucleotidase (dIMP) (periplasm), encoded by ushA [NRG857_02275] or aphA [NRG857_20300].
- DUMP + H2O -> Deoxyuridine + Phosphate in the periplasm. 5'-nucleotidase (dUMP) (EC 3.1.3.5, 3.1.3.89), encoded by ushA [NRG857_02275] or aphA [NRG857_20300].
- H2O + UMP -> Phosphate + Uridine in the periplasm. 5'-nucleotidase (UMP) (EC 3.1.3.5), encoded by ushA [NRG857_02275] or aphA [NRG857_20300].
- DCMP + H2O -> Deoxycytidine + Phosphate in the periplasm. 5'-nucleotidase (dCMP) (EC 3.1.3.5, 3.1.3.89), encoded by ushA [NRG857_02275] or aphA [NRG857_20300].
- CMP + H2O -> Cytidine + Phosphate in the cytosol. 5'-nucleotidase (CMP) (EC 3.1.3.5, 3.1.3.91), encoded by surE [NRG857_13450].
- Cytidine + H2O + H+ -> Ammonium + Uridine in the cytosol. Cytidine deaminase (EC 3.5.4.5), encoded by NRG857_10870.
- Cytidine + GTP -> CMP + GDP + H+ in the cytosol. Cytidine kinase (GTP) (EC 2.7.1.48, 2.7.1.213), encoded by NRG857_10505.
- CMP + H2O -> Cytidine + Phosphate in the periplasm. 5'-nucleotidase (CMP) (EC 3.1.3.5, 3.1.3.91), encoded by ushA [NRG857_02275] or aphA [NRG857_20300].
- DTMP + H2O -> Phosphate + Thymidine in the periplasm. 5'-nucleotidase (dTMP) (EC 3.1.3.35, 3.1.3.89, 3.1.3.5), encoded by ushA [NRG857_02275] or aphA [NRG857_20300].
- DAMP + H2O -> Deoxyadenosine + Phosphate in the periplasm. 5'-nucleotidase (dAMP) (EC 3.1.3.5, 3.1.3.89), encoded by ushA [NRG857_02275] or aphA [NRG857_20300].
- AMP + H2O -> Adenosine + Phosphate in the cytosol. 5'-nucleotidase (AMP) (EC 3.1.3.5), encoded by surE [NRG857_13450].
- Adenosine + H2O + H+ -> Inosine + Ammonium in the cytosol. Adenosine deaminase (EC 3.5.4.4), encoded by NRG857_08130.
- Adenosine + ATP -> ADP + AMP + H+ in the cytosol. Adenosine kinase (EC 2.7.1.74, 2.7.1.20), encoded by adk [NRG857_02245].
- AMP + H2O -> Adenosine + Phosphate in the periplasm. 5'-nucleotidase (AMP) (EC 3.1.3.5), encoded by ushA [NRG857_02275] or aphA [NRG857_20300].
- DGMP + H2O -> Deoxyguanosine + Phosphate in the periplasm. 5'-nucleotidase (dGMP) (EC 3.1.3.5, 3.1.3.89), encoded by ushA [NRG857_02275] or aphA [NRG857_20300].
- GMP + H2O -> Guanosine + Phosphate in the periplasm. 5'-nucleotidase (GMP) (EC 3.1.3.5), encoded by ushA [NRG857_02275] or aphA [NRG857_20300].
- GTP + H2O -> GDP + H+ + Phosphate in the cytosol. Nucleoside-triphosphatase (GTP) (EC 3.6.1.5, 3.6.5.5, 3.6.1.15, 3.6.5.3, 3.6.5.1, 3.6.5.2, 3.6.5.6, 3.6.5.4), encoded by NRG857_21165.
- GTP + H2O -> GDP + H+ + Phosphate in the periplasm. Nucleoside-triphosphatase (GTP) (periplasm) (EC 3.6.1.5, 3.6.5.5, 3.6.1.15, 3.6.5.3, 3.6.5.1, 3.6.5.2, 3.6.5.6, 3.6.5.4), encoded by NRG857_04465.
- GTP + H2O -> GMP + H+ + Diphosphate in the cytosol. Nucleoside triphosphate pyrophosphorylase (gtp) (EC 3.6.1.8, 3.6.1.-, 3.6.1.9), encoded by NRG857_00505 or mazG [NRG857_13615].
- ATP + H2O -> AMP + H+ + Diphosphate in the cytosol. Nucleoside triphosphate pyrophosphorylase (atp) (EC 3.6.1.8, 3.6.1.9), encoded by mazG [NRG857_13615].
- GTP + H2O -> Guanosine + Inorganic triphosphate in the cytosol. Nucleoside triphosphate tripolyhydrolase, encoded by dgt [NRG857_00830].
- GDP + Glutaredoxin (reduced) -> DGDP + Glutaredoxin (oxidized) + H2O in the cytosol. Ribonucleoside-diphosphate reductase (GDP) (glutaredoxin), encoded by (grxA [NRG857_03825] and (NRG857_13105 and nrdF [NRG857_13110])) or (NRG857_17960 and (NRG857_13105 and nrdF [NRG857_13110])) or (NRG857_05130 and (NRG857_13105 and nrdF [NRG857_13110])) or (NRG857_08290 and (NRG857_13105 and nrdF [NRG857_13110])).
- ATP + DGMP <-> ADP + DGDP in the cytosol. Deoxyguanylate kinase (dGMP:ATP) (EC 2.7.4.13, 2.7.4.12, 2.7.4.8), encoded by gmk [NRG857_18135].
- ATP + DGDP <-> ADP + DGTP in the cytosol. Nucleoside-diphosphate kinase (ATP:dGDP) (EC 2.7.4.6), encoded by adk [NRG857_02245] or ndk [NRG857_12530].
- DGTP + H2O -> DGMP + H+ + Diphosphate in the cytosol. Nucleoside triphosphate pyrophosphorylase (dgtp) (EC 3.6.1.-, 3.6.1.19, 3.6.1.9), encoded by NRG857_00505 or mazG [NRG857_13615].
- DGMP + H2O -> Deoxyguanosine + Phosphate in the cytosol. 5'-nucleotidase (dGMP) (EC 3.1.3.5, 3.1.3.89), encoded by NRG857_11600 or surE [NRG857_13450].
- DGTP + H2O -> Deoxyguanosine + Inorganic triphosphate in the cytosol. Nucleoside triphosphate tripolyhydrolase (EC 3.1.5.1), encoded by dgt [NRG857_00830].
- Reduced thioredoxin + UDP -> DUDP + H2O + Oxidized thioredoxin in the cytosol. Ribonucleoside-diphosphate reductase (UDP) (EC 1.17.4.1), encoded by ((NRG857_11330 and nrdB [NRG857_11335]) and trxA [NRG857_18775]) or ((NRG857_11330 and nrdB [NRG857_11335]) and NRG857_12825).
- Glutaredoxin (reduced) + UDP -> DUDP + Glutaredoxin (oxidized) + H2O in the cytosol. Ribonucleoside-diphosphate reductase (UDP) (glutaredoxin), encoded by (grxA [NRG857_03825] and (NRG857_13105 and nrdF [NRG857_13110])) or (NRG857_05130 and (NRG857_13105 and nrdF [NRG857_13110])) or (NRG857_17960 and (NRG857_13105 and nrdF [NRG857_13110])) or (NRG857_08290 and (NRG857_13105 and nrdF [NRG857_13110])).
- ATP + 2 Flavodoxin reduced + 2 H+ -> DATP + 2 Flavodoxin semi oxidized + H2O in the cytosol. Ribonucleoside-triphosphate reductase (ATP) (flavodoxin), encoded by (NRG857_03090 and NRG857_19590 and NRG857_21555 and nrdG [NRG857_21550]) or (NRG857_14210 and NRG857_19590 and NRG857_21555 and nrdG [NRG857_21550]) or (NRG857_03090 and NRG857_21555) or (NRG857_14210 and NRG857_21555).
- DATP + H2O + H+ -> DITP(4-) + Ammonium in the cytosol. DATP amine hydrolysis (spontaneous), spontaneous (no gene).
- DITP(4-) + H2O -> DIDP; 2'-deoxyinosine-5'-diphosphate(3-) + H+ + Phosphate in the cytosol. Nucleoside-triphosphatase (dITP), encoded by NRG857_22230.
- DITP(4-) + H2O -> DIMP C10H12N4O7P + H+ + Diphosphate in the cytosol. Nucleoside triphosphate pyrophosphorylase (ditp) (EC 3.6.1.66, 3.6.1.-), encoded by NRG857_14510.
- DIMP C10H12N4O7P + H2O -> Deoxyinosine + Phosphate in the cytosol. 5'-nucleotidase (dIMP), encoded by NRG857_11600 or surE [NRG857_13450].
- ATP + DADP <-> ADP + DATP in the cytosol. Nucleoside-diphosphate kinase (ATP:dADP) (EC 2.7.4.6), encoded by adk [NRG857_02245] or ndk [NRG857_12530].
- DATP + H2O -> DAMP + H+ + Diphosphate in the cytosol. Nucleoside triphosphate pyrophosphorylase (datp) (EC 3.6.1.19, 3.6.1.9), encoded by mazG [NRG857_13615] or ntpA [NRG857_09350].
- ATP + DAMP <-> ADP + DADP in the cytosol. Deoxyadenylate kinase (EC 2.7.4.11, 2.7.4.13, 2.7.4.3), encoded by adk [NRG857_02245].
- DAMP + H2O -> Deoxyadenosine + Phosphate in the cytosol. 5'-nucleotidase (dAMP) (EC 3.1.3.5, 3.1.3.89), encoded by NRG857_11600 or surE [NRG857_13450].
- Deoxyadenosine + H2O + H+ -> Deoxyinosine + Ammonium in the cytosol. Deoxyadenosine deaminase (EC 3.5.4.4), encoded by NRG857_08130.
- 2 Flavodoxin reduced + GTP + 2 H+ -> DGTP + 2 Flavodoxin semi oxidized + H2O in the cytosol. Ribonucleoside-triphosphate reductase (GTP) (flavodoxin), encoded by (NRG857_03090 and NRG857_19590 and NRG857_21555 and nrdG [NRG857_21550]) or (NRG857_14210 and NRG857_19590 and NRG857_21555 and nrdG [NRG857_21550]) or (NRG857_03090 and NRG857_21555) or (NRG857_14210 and NRG857_21555).
- ADP + Reduced thioredoxin -> DADP + H2O + Oxidized thioredoxin in the cytosol. Ribonucleoside-diphosphate reductase (ADP) (EC 1.17.4.1), encoded by ((NRG857_11330 and nrdB [NRG857_11335]) and NRG857_12825) or ((NRG857_11330 and nrdB [NRG857_11335]) and trxA [NRG857_18775]).
- ADP + Glutaredoxin (reduced) -> DADP + Glutaredoxin (oxidized) + H2O in the cytosol. Ribonucleoside-diphosphate reductase (ADP) (glutaredoxin), encoded by (NRG857_05130 and (NRG857_13105 and nrdF [NRG857_13110])) or (NRG857_17960 and (NRG857_13105 and nrdF [NRG857_13110])) or (NRG857_08290 and (NRG857_13105 and nrdF [NRG857_13110])) or (grxA [NRG857_03825] and (NRG857_13105 and nrdF [NRG857_13110])).
- GDP + Reduced thioredoxin -> DGDP + H2O + Oxidized thioredoxin in the cytosol. Ribonucleoside-diphosphate reductase (GDP) (EC 1.17.4.1), encoded by ((NRG857_11330 and nrdB [NRG857_11335]) and trxA [NRG857_18775]) or ((NRG857_11330 and nrdB [NRG857_11335]) and NRG857_12825).